One subsystem of iECSP_1301, a genome-scale metabolic model of Escherichia coli O157:H7 str. TW14359: 271 reactions and 7 genes (part 2 of 2).

134. Glycerol-3-phosphate transport via diffusion (extracellular to periplasm)
   Glycerol 3-phosphate [extracellular space] <-> Glycerol 3-phosphate [periplasm]
   Genes: phoE or ompF or ompN or ompC

135. D-glycerate transport via diffusion (extracellular to periplasm)
   (R)-Glycerate [extracellular space] <-> (R)-Glycerate [periplasm]
   Genes: phoE or ompF or ompN or ompC

136. Guanosine transport via diffusion (extracellular to periplasm)
   Guanosine [extracellular space] <-> Guanosine [periplasm]
   Genes: phoE or ompF or ompN or ompC

137. Glutathione (ox) transport via diffusion (extracellular to periplasm)
   Oxidized glutathione [extracellular space] <-> Oxidized glutathione [periplasm]
   Genes: phoE or ompF or ompN or ompC

138. Glycolate transport via diffusion (extracellular to periplasm)
   Glycolate [extracellular space] <-> Glycolate [periplasm]
   Genes: phoE or ompF or ompN or ompC

139. Glycerol transport via diffusion (extracellular to periplasm)
   Glycerol [extracellular space] <-> Glycerol [periplasm]
   Genes: phoE or ompF or ompN or ompC

140. Glutathione transport via diffusion (extracellular to periplasm)
   Reduced glutathione [extracellular space] <-> Reduced glutathione [periplasm]
   Genes: phoE or ompF or ompN or ompC

141. GTP transport via diffusion (extracellular to periplasm)
   GTP [extracellular space] <-> GTP [periplasm]
   Genes: phoE or ompF or ompN or ompC

142. Glycine transport via diffusion (extracellular to periplasm)
   Glycine [extracellular space] <-> Glycine [periplasm]
   Genes: phoE or ompF or ompN or ompC

143. GMP transport via diffusion (extracellular to periplasm)
   GMP [extracellular space] <-> GMP [periplasm]
   Genes: ompN or ompC or phoE or ompF

144. Mercury (Hg+2) transport via diffusion (extracellular to periplasm)
   Mercury charged 2 [extracellular space] <-> Mercury charged 2 [periplasm]
   Genes: phoE or ompF or ompN or ompC

145. Hydrogen peroxide transport via diffusion (external)
   Hydrogen peroxide [extracellular space] <-> Hydrogen peroxide [periplasm]
   Genes: phoE or ompF or ompN or ompC

146. H2O transport via diffusion (extracellular to periplasm)
   H2O [extracellular space] <-> H2O [periplasm]
   Genes: ompA or ompL or ompC or phoE or ompG or ompN or ompF (can also be spontaneous)

147. H2s transport via diffusion (extracellular to periplasm)
   Hydrogen sulfide [extracellular space] <-> Hydrogen sulfide [periplasm]
   Genes: phoE or ompF or ompN or ompC

148. Hydrogen transport via diffusion (extracellular to periplasm)
   Hydrogen [extracellular space] <-> Hydrogen [periplasm]
   Genes: phoE or ompF or ompN or ompC

149. L-idonate transport via diffusion (extracellular to periplasm)
   L-Idonate [extracellular space] <-> L-Idonate [periplasm]
   Genes: phoE or ompF or ompN or ompC

150. L-histidine transport via diffusion (extracellular to periplasm)
   L-Histidine [extracellular space] <-> L-Histidine [periplasm]
   Genes: phoE or ompF or ompN or ompC

151. 3-hydroxycinnamic acid transport via diffusion (extracellular to periplasm)
   3-hydroxycinnamic acid [extracellular space] <-> 3-hydroxycinnamic acid [periplasm]
   Genes: phoE or ompF or ompN or ompC

152. L-isoleucine transport via diffusion (extracellular to periplasm)
   L-Isoleucine [extracellular space] <-> L-Isoleucine [periplasm]
   Genes: phoE or ompF or ompN or ompC

153. L-alanyl-D-glutamate transport via diffusion (extracellular to periplasm)
   L-alanine-D-glutamate [extracellular space] <-> L-alanine-D-glutamate [periplasm]
   Genes: ompC or ompN or phoE or ompF

154. IMP transport via diffusion (extracellular to periplasm)
   IMP [extracellular space] <-> IMP [periplasm]
   Genes: phoE or ompF or ompN or ompC

155. L-alanyl-L-glutamate transport via diffusion (extracellular to periplasm)
   L-alanine-L-glutamate [extracellular space] <-> L-alanine-L-glutamate [periplasm]
   Genes: ompC or ompN or phoE or ompF

156. Indole transport via diffusion (extracellular to periplasm)
   Indole [extracellular space] <-> Indole [periplasm]
   Genes: phoE or ompF or ompN or ompC

157. Inositol transport via diffusion (extracellular to periplasm)
   Myo-Inositol [extracellular space] <-> Myo-Inositol [periplasm]
   Genes: phoE or ompF or ompN or ompC

158. Lactose transport via diffusion (extracellular to periplasm)
   Lactose [extracellular space] <-> Lactose [periplasm]
   Genes: phoE or ompF or ompN or ompC

159. L-leucine transport via diffusion (extracellular to periplasm)
   L-Leucine [extracellular space] <-> L-Leucine [periplasm]
   Genes: phoE or ompF or ompN or ompC

160. Isethionate transport via diffusion (extracellular to periplasm)
   Isethionic acid [extracellular space] <-> Isethionic acid [periplasm]
   Genes: phoE or ompF or ompN or ompC

161. L-homoserine transport via diffusion (extracellular to periplasm)
   L-Homoserine [extracellular space] <-> L-Homoserine [periplasm]
   Genes: phoE or ompF or ompN or ompC

162. Lipoate transport via diffusion (extracellular to periplasm)
   Lipoate [extracellular space] <-> Lipoate [periplasm]
   Genes: ompN or ompC or ompF or phoE

163. Potassium transport via diffusion (extracellular to periplasm)
   Potassium [extracellular space] <-> Potassium [periplasm]
   Genes: phoE or ompF or ompN or ompC

164. L-lactate transport via diffusion (extracellular to periplasm)
   L-Lactate [extracellular space] <-> L-Lactate [periplasm]
   Genes: ompF or ompN or ompC or phoE

165. 3-(3-hydroxyphenyl)propionate transport via diffusion (extracellular to periplasm)
   3-(3-hydroxy-phenyl)propionate [extracellular space] <-> 3-(3-hydroxy-phenyl)propionate [periplasm]
   Genes: ompF or ompN or ompC or phoE

166. Malate transport via diffusion (extracellular to periplasm)
   L-Malate [extracellular space] <-> L-Malate [periplasm]
   Genes: phoE or ompF or ompN or ompC

167. Mannose 6-phosphate transport via diffusion (extracellular to periplasm)
   D-Mannose 6-phosphate [extracellular space] <-> D-Mannose 6-phosphate [periplasm]
   Genes: phoE or ompF or ompN or ompC

168. 2-O-alpha-mannosyl-D-glycerate transport via diffusion (extracellular to periplasm)
   2(alpha-D-Mannosyl)-D-glycerate [extracellular space] <-> 2(alpha-D-Mannosyl)-D-glycerate [periplasm]
   Genes: phoE or ompF or ompN or ompC

169. D-mannose transport via diffusion (extracellular to periplasm)
   D-Mannose [extracellular space] <-> D-Mannose [periplasm]
   Genes: phoE or ompF or ompN or ompC

170. L-lysine transport via diffusion (extracellular to periplasm)
   L-Lysine [extracellular space] <-> L-Lysine [periplasm]
   Genes: phoE or ompF or ompN or ompC

171. Hexanoate transport via diffusion (extracellular to periplasm)
   Hexanoate (n-C6:0) [extracellular space] <-> Hexanoate (n-C6:0) [periplasm]
   Genes: ompC or phoE or ompF or ompN

172. L-Lyxose transport via diffusion (extracellular to periplasm)
   L-Lyxose [extracellular space] <-> L-Lyxose [periplasm]
   Genes: phoE or ompF or ompN or ompC

173. D-Malate transport via diffusion (extracellular to periplasm)
   D-Malate [extracellular space] <-> D-Malate [periplasm]
   Genes: ompC or ompN or phoE or ompF

174. Melibiose transport via diffusion (extracellular to periplasm)
   Melibiose [extracellular space] <-> Melibiose [periplasm]
   Genes: phoE or ompF or ompN or ompC

175. Methanol transport via diffusion (extracellular to periplasm)
   Methanol [extracellular space] <-> Methanol [periplasm]
   Genes: ompN or ompF or ompC or phoE

176. D-methionine transport via diffusion (extracellular to periplasm)
   D-Methionine [extracellular space] <-> D-Methionine [periplasm]
   Genes: phoE or ompF or ompN or ompC

177. L-methionine S-oxide diffusion (extracellular)
   L-Methionine Sulfoxide [extracellular space] <-> L-Methionine Sulfoxide [periplasm]
   Genes: phoE or ompF or ompN or ompC

178. Hypoxanthine transport via diffusion (extracellular to periplasm)
   Hypoxanthine [extracellular space] <-> Hypoxanthine [periplasm]
   Genes: phoE or ompF or ompN or ompC

179. L-methionine R-oxide diffusion (extracellular)
   L-methionine-R-sulfoxide [extracellular space] <-> L-methionine-R-sulfoxide [periplasm]
   Genes: phoE or ompF or ompN or ompC

180. L-methionine transport via diffusion (extracellular to periplasm)
   L-Methionine [extracellular space] <-> L-Methionine [periplasm]
   Genes: phoE or ompF or ompN or ompC

181. Magnesium (Mg+2) transport via diffusion (extracellular to periplasm)
   Magnesium [extracellular space] <-> Magnesium [periplasm]
   Genes: phoE or ompF or ompN or ompC

182. Proton transport via diffusion (extracellular to periplasm)
   H+ [extracellular space] <-> H+ [periplasm]
   Genes: ompF or ompN or ompC or phoE

183. Minocycline transport via diffusion (extracellular to periplasm)
   Minocycline [extracellular space] <-> Minocycline [periplasm]
   Genes: ompN or ompC or ompF or phoE

184. Methanesulfonate transport via diffusion (extracellular to periplasm)
   Methanesulfonate [extracellular space] <-> Methanesulfonate [periplasm]
   Genes: phoE or ompF or ompN or ompC

185. Nitrious oxide transport via diffusion (extracellular to periplasm)
   Nitrous oxide [extracellular space] <-> Nitrous oxide [periplasm]
   Genes: phoE or ompF or ompN or ompC

186. Nicotinic acid transport via diffusion (extracellular to periplasm)
   Nicotinate [extracellular space] <-> Nicotinate [periplasm]
   Genes: phoE or ompF or ompN or ompC

187. S-methyl-L-methionine transport via diffusion (extracellular to periplasm)
   S-Methyl-L-methionine [extracellular space] <-> S-Methyl-L-methionine [periplasm]
   Genes: phoE or ompF or ompN or ompC

188. Mannitol transport via diffusion (extracellular to periplasm)
   D-Mannitol [extracellular space] <-> D-Mannitol [periplasm]
   Genes: phoE or ompF or ompN or ompC

189. Manganese (Mn+2) transport via diffusion (extracellular to periplasm)
   Manganese [extracellular space] <-> Manganese [periplasm]
   Genes: phoE or ompF or ompN or ompC

190. Molybdate transport via diffusion (extracellular to periplasm)
   Molybdate [extracellular space] <-> Molybdate [periplasm]
   Genes: phoE or ompF or ompN or ompC

191. Sodium transport via diffusion (extracellular to periplasm)
   Sodium [extracellular space] <-> Sodium [periplasm]
   Genes: phoE or ompF or ompN or ompC

192. Ammonia transport via diffusion (extracellular to periplasm)
   Ammonium [extracellular space] <-> Ammonium [periplasm]
   Genes: phoE or ompF or ompN or ompC

193. Nickel transport via diffusion (extracellular to periplasm)
   Nickel [extracellular space] <-> Nickel [periplasm]
   Genes: phoE or ompF or ompN or ompC

194. Phenethylacetaldehyde transport via diffusion (extracellular to periplasm)
   Phenylacetaldehyde [extracellular space] <-> Phenylacetaldehyde [periplasm]
   Genes: phoE or ompF or ompN or ompC

195. Superoxide anion transport via diffusion (extracellular to periplasm)
   Superoxide anion [extracellular space] <-> Superoxide anion [periplasm]
   Genes: ompN or ompC or phoE or ompF

196. Oxygen transport via diffusion (extracellular to periplasm)
   O2 [extracellular space] <-> O2 [periplasm]
   Genes: phoE or ompF or ompN or ompC

197. NMN transport via diffusion (extracellular to periplasm)
   NMN [extracellular space] <-> NMN [periplasm]
   Genes: phoE or ompF or ompN or ompC

198. Octanoate transport via diffusion (extracellular to periplasm)
   Octanoate (n-C8:0) [extracellular space] <-> Octanoate (n-C8:0) [periplasm]
   Genes: phoE or ompF or ompN or ompC

199. Phenethylamine transport via diffusion (extracellular to periplasm)
   Phenethylamine [extracellular space] <-> Phenethylamine [periplasm]
   Genes: phoE or ompF or ompN or ompC

200. Ornithine transport via diffusion (extracellular to periplasm)
   Ornithine [extracellular space] <-> Ornithine [periplasm]
   Genes: phoE or ompF or ompN or ompC

201. Orotate transport via diffusion (extracellular to periplasm)
   Orotate [extracellular space] <-> Orotate [periplasm]
   Genes: ompC or ompN or ompF or phoE

202. Nitrite transport via diffusion (extracellular to periplasm)
   Nitrite [extracellular space] <-> Nitrite [periplasm]
   Genes: phoE or ompF or ompN or ompC

203. Nitrate transport via diffusion (extracellular to periplasm)
   Nitrate [extracellular space] <-> Nitrate [periplasm]
   Genes: ompN or phoE or ompF or ompC

204. Pantothenate transport via diffusion (extracellular to periplasm)
   (R)-Pantothenate [extracellular space] <-> (R)-Pantothenate [periplasm]
   Genes: phoE or ompF or ompN or ompC

205. Nitric oxide transport via diffusion (extracellular to periplasm)
   Nitric oxide [extracellular space] <-> Nitric oxide [periplasm]
   Genes: phoE or ompF or ompN or ompC

206. L-phenylalanine transport via diffusion (extracellular to periplasm)
   L-Phenylalanine [extracellular space] <-> L-Phenylalanine [periplasm]
   Genes: phoE or ompF or ompN or ompC

207. Phosphate transport via diffusion (extracellular to periplasm)
   Phosphate [extracellular space] <-> Phosphate [periplasm]
   Genes: phoE or ompF or ompN or ompC

208. Propanal transport via diffusion (extracellular to periplasm)
   Propanal [extracellular space] <-> Propanal [periplasm]
   Genes: phoE or ompF or ompN or ompC

209. Propionate transport via diffusion
   Propionate (n-C3:0) [extracellular space] <-> Propionate (n-C3:0) [periplasm]
   Genes: ompN or ompF or ompC or phoE

210. Phosphonate transport via diffusion (extracellular to periplasm)
   Phosphonate [extracellular space] <-> Phosphonate [periplasm]
   Genes: phoE or ompF or ompN or ompC

211. 3-phenylpropionate transport via diffusion (extracellular to periplasm)
   Phenylpropanoate [extracellular space] <-> Phenylpropanoate [periplasm]
   Genes: phoE or ompF or ompN or ompC

212. Pyridoxine transport via diffusion (extracellular)
   Pyridoxine [extracellular space] <-> Pyridoxine [periplasm]
   Genes: ompC or ompF or ompN or phoE

213. Pyridoxal transport via diffusion (extracellular)
   Pyridoxal [extracellular space] <-> Pyridoxal [periplasm]
   Genes: ompC or ompF or ompN or phoE

214. L-Prolinylglycine transport via diffusion (extracellular to periplasm)
   L-Prolinylglycine [extracellular space] <-> L-Prolinylglycine [periplasm]
   Genes: phoE or ompF or ompN or ompC

215. Pyruvate transport via diffusion (extracellular to periplasm)
   Pyruvate [extracellular space] <-> Pyruvate [periplasm]
   Genes: phoE or ompF or ompN or ompC

216. L-proline transport via diffusion (extracellular to periplasm)
   L-Proline [extracellular space] <-> L-Proline [periplasm]
   Genes: ompN or ompC or phoE or ompF

217. Quinate transport via diffusion (extracellular to periplasm)
   Quinate [extracellular space] <-> Quinate [periplasm]
   Genes: ompC or ompN or phoE or ompF

218. Psicoselysine transporter via diffusion (extracellular)
   Psicoselysine [extracellular space] <-> Psicoselysine [periplasm]
   Genes: ompC or ompN or phoE or ompF

219. Ribose 5-phosphate transport via diffusion (extracellular to periplasm)
   Alpha-D-Ribose 5-phosphate [extracellular space] <-> Alpha-D-Ribose 5-phosphate [periplasm]
   Genes: phoE or ompF or ompN or ompC

220. Phospho-L-serine transport via diffusion (extracellular to periplasm)
   O-Phospho-L-serine [extracellular space] <-> O-Phospho-L-serine [periplasm]
   Genes: phoE or ompF or ompN or ompC

221. Ribose transport via diffusion (extracellular to periplasm)
   D-Ribose [extracellular space] <-> D-Ribose [periplasm]
   Genes: phoE or ompF or ompN or ompC

222. L-rhamnose transport via diffusion (extracellular to periplasm)
   L-Rhamnose [extracellular space] <-> L-Rhamnose [periplasm]
   Genes: ompC or phoE or ompF or ompN

223. Putrescine transport via diffusion (extracellular to periplasm)
   Putrescine [extracellular space] <-> Putrescine [periplasm]
   Genes: phoE or ompF or ompN or ompC

224. Pyridoxamine transport via diffusion (extracellular)
   Pyridoxamine [extracellular space] <-> Pyridoxamine [periplasm]
   Genes: ompC or ompF or ompN or phoE

225. Shikimate transport via diffusion (extracellular to periplasm)
   Shikimate [extracellular space] <-> Shikimate [periplasm]
   Genes: phoE or ompF or ompN or ompC

226. Selenite transport via diffusion (extracellular to periplasm)
   Selenite [extracellular space] <-> Selenite [periplasm]
   Genes: ompN or ompF or ompC or phoE

227. SO2 transport via diffusion (extracellular to periplasm)
   Sulfur dioxide [extracellular space] <-> Sulfur dioxide [periplasm]
   Genes: phoE or ompF or ompN or ompC

228. D-sorbitol transport via diffusion (extracellular to periplasm)
   D-Sorbitol [extracellular space] <-> D-Sorbitol [periplasm]
   Genes: phoE or ompF or ompN or ompC

229. Sulfite transport via diffusion (extracellular to periplasm)
   Sulfite [extracellular space] <-> Sulfite [periplasm]
   Genes: phoE or ompF or ompN or ompC

230. Sulfate transport via diffusion (extracellular to periplasm)
   Sulfate [extracellular space] <-> Sulfate [periplasm]
   Genes: phoE or ompF or ompN or ompC

231. Spermidine transport via diffusion (extracellular to periplasm)
   Spermidine [extracellular space] <-> Spermidine [periplasm]
   Genes: phoE or ompF or ompN or ompC

232. Selenate transport via diffusion (extracellular to periplasm)
   Selenate [extracellular space] <-> Selenate [periplasm]
   Genes: ompN or ompF or ompC or phoE

233. L-serine transport via diffusion (extracellular to periplasm)
   L-Serine [extracellular space] <-> L-Serine [periplasm]
   Genes: phoE or ompF or ompN or ompC

234. Succinate transport via diffusion (extracellular to periplasm)
   Succinate [extracellular space] <-> Succinate [periplasm]
   Genes: phoE or ompF or ompN or ompC

235. Sucrose transport transport via diffusion (extracellular to periplasm)
   Sucrose [extracellular space] <-> Sucrose [periplasm]
   Genes: phoE or ompF or ompN or ompC

236. Sulfoaceate transport via diffusion (extracellular to periplasm)
   Sulfoacetate [extracellular space] <-> Sulfoacetate [periplasm]
   Genes: ompN or ompC or phoE or ompF

237. Taurine transport via diffusion (extracellular to periplasm)
   Taurine [extracellular space] <-> Taurine [periplasm]
   Genes: phoE or ompF or ompN or ompC

238. Thiocyanate transport via diffusion (extracellular to periplasm)
   Thiocyanate [extracellular space] <-> Thiocyanate [periplasm]
   Genes: phoE or ompF or ompN or ompC

239. D-tartrate transport via diffusion (extracellular to periplasm)
   D-tartrate [extracellular space] <-> D-tartrate [periplasm]
   Genes: ompN or ompC or phoE or ompF

240. UDP-D-glucuronate transport via diffusion (extracellular to periplasm)
   UDP-D-glucuronate [extracellular space] <-> UDP-D-glucuronate [periplasm]
   Genes: phoE or ompF or ompN or ompC

241. Tartrate transport via diffusion (extracellular to periplasm)
   L-tartrate [extracellular space] <-> L-tartrate [periplasm]
   Genes: phoE or ompF or ompN or ompC

242. Thymidine transport via diffusion (extracellular to periplasm)
   Thymidine [extracellular space] <-> Thymidine [periplasm]
   Genes: phoE or ompF or ompN or ompC

243. Trehalose transport via diffusion (extracellular to periplasm)
   Trehalose [extracellular space] <-> Trehalose [periplasm]
   Genes: phoE or ompF or ompN or ompC

244. UDPglucose transport via diffusion (extracellular to periplasm)
   UDPglucose [extracellular space] <-> UDPglucose [periplasm]
   Genes: phoE or ompF or ompN or ompC

245. Thiamine transport via diffusion (extracellular to periplasm)
   Thiamin [extracellular space] <-> Thiamin [periplasm]
   Genes: phoE or ompF or ompN or ompC

246. Phospho-L-threonine transport via diffusion (extracellular to periplasm)
   L-Threonine O-3-phosphate [extracellular space] <-> L-Threonine O-3-phosphate [periplasm]
   Genes: phoE or ompF or ompN or ompC

247. L-tryptophan transport via diffusion (extracellular to periplasm)
   L-Tryptophan [extracellular space] <-> L-Tryptophan [periplasm]
   Genes: phoE or ompF or ompN or ompC

248. Thiosulfate transport via diffusion (extracellular to periplasm)
   Thiosulfate [extracellular space] <-> Thiosulfate [periplasm]
   Genes: phoE or ompF or ompN or ompC

249. L-threonine transport via diffusion (extracellular to periplasm)
   L-Threonine [extracellular space] <-> L-Threonine [periplasm]
   Genes: phoE or ompF or ompN or ompC

250. Tetracycline transport via diffusion (extracellular to periplasm)
   Tetracycline [extracellular space] <-> Tetracycline [periplasm]
   Genes: ompN or ompC or ompF or phoE

251. Thymine transport via diffusion (extracellular to periplasm)
   Thymine [extracellular space] <-> Thymine [periplasm]
   Genes: ompF or ompN or ompC or phoE

252. Tungstate transport via diffusion (extracellular to periplasm)
   Tungstate [extracellular space] <-> Tungstate [periplasm]
   Genes: ompC or ompN or phoE or ompF

253. Tyramine transport via diffusion (extracellular to periplasm)
   Tyramine [extracellular space] <-> Tyramine [periplasm]
   Genes: phoE or ompF or ompN or ompC

254. Trimethylamine N-oxide transport via diffusion (extracellular to periplasm)
   Trimethylamine N-oxide [extracellular space] <-> Trimethylamine N-oxide [periplasm]
   Genes: phoE or ompF or ompN or ompC

255. Phopho-L-tyrosine transport via diffusion (extracellular to periplasm)
   Phosphotyrosine [extracellular space] <-> Phosphotyrosine [periplasm]
   Genes: ompC or phoE or ompF or ompN

256. Trimethylamine transport via diffusion (extracellular to periplasm)
   Trimethylamine [extracellular space] <-> Trimethylamine [periplasm]
   Genes: phoE or ompF or ompN or ompC

257. L-tyrosine transport via diffusion (extracellular to periplasm)
   L-Tyrosine [extracellular space] <-> L-Tyrosine [periplasm]
   Genes: phoE or ompF or ompN or ompC

258. UDP-N-acetyl-D-glucosamine transport via diffusion (extracellular to periplasm)
   UDP-N-acetyl-D-glucosamine [extracellular space] <-> UDP-N-acetyl-D-glucosamine [periplasm]
   Genes: phoE or ompF or ompN or ompC

259. D-xylose transport via diffusion (extracellular to periplasm)
   D-Xylose [extracellular space] <-> D-Xylose [periplasm]
   Genes: phoE or ompF or ompN or ompC

260. Zinc (Zn+2) transport via diffusion (extracellular to periplasm)
   Zinc [extracellular space] <-> Zinc [periplasm]
   Genes: phoE or ompF or ompN or ompC

261. UDP-N-acetyl-D-galactosamine transport via diffusion (extracellular to periplasm)
   UDP-N-acetyl-D-galactosamine [extracellular space] <-> UDP-N-acetyl-D-galactosamine [periplasm]
   Genes: phoE or ompF or ompN or ompC

262. UDPgalactose transport via diffusion (extracellular to periplasm)
   UDPgalactose [extracellular space] <-> UDPgalactose [periplasm]
   Genes: phoE or ompF or ompN or ompC

263. UMP transport via diffusion (extracellular to periplasm)
   UMP [extracellular space] <-> UMP [periplasm]
   Genes: ompF or ompN or ompC or phoE

264. Uracil transport via diffusion (extracellular to periplasm)
   Uracil [extracellular space] <-> Uracil [periplasm]
   Genes: phoE or ompF or ompN or ompC

265. Urea transport via diffusion (extracellular to periplasm)
   Urea [extracellular space] <-> Urea [periplasm]
   Genes: phoE or ompF or ompN or ompC

266. L-valine transport via diffusion (extracellular to periplasm)
   L-Valine [extracellular space] <-> L-Valine [periplasm]
   Genes: phoE or ompF or ompN or ompC

267. D-arabinose transport via diffusion (extracellular to periplasm)
   D Arabinose [extracellular space] <-> D Arabinose [periplasm]
   Genes: phoE or ompF or ompN or ompC

268. Xanthine transport via diffusion (extracellular to periplasm)
   Xanthine [extracellular space] <-> Xanthine [periplasm]
   Genes: phoE or ompF or ompN or ompC

269. XMP transport via diffusion (extracellular to periplasm)
   Xanthosine 5'-phosphate [extracellular space] <-> Xanthosine 5'-phosphate [periplasm]
   Genes: phoE or ompF or ompN or ompC

270. Xanthosine transport via diffusion (extracellular to periplasm)
   Xanthosine [extracellular space] <-> Xanthosine [periplasm]
   Genes: phoE or ompF or ompN or ompC

271. L-xylulose transport via diffusion (extracellular to periplasm)
   L-Xylulose [extracellular space] <-> L-Xylulose [periplasm]
   Genes: phoE or ompF or ompN or ompC

Subsystem: Transport, Outer Membrane Porin